A KEGG ortholog group

Pathways
- Antifolate resistance (map01523)
- ABC transporters (map02010)
- cAMP signaling pathway (map04024)
- Bile secretion (map04976)
- Folate transport and metabolism (map04981)

Functional classification
- KEGG Orthology (KO) > Brite Hierarchies > Protein families: signaling and cellular processes > Transporters
- Transporters > ABC transporters, eukaryotic type > ABCC (CFTR/MRP) subfamily > ABCC1, 2, 3, 4, 5, 6, 10, 11, 12, 13 subgroups

The ortholog described above: ATP-binding cassette, subfamily C (CFTR/MRP), member 4
KEGG ortholog K05673
Symbol: ABCC4

Genes in model organisms
- Homo sapiens (human): ABCC4
- Mus musculus (house mouse): Abcc4
- Drosophila melanogaster (fruit fly): Mrp4, CG31792, CG31793, Mrp5, CG7627, l(2)03659, CG9270
- Rattus norvegicus (rat): Abcc4
- Danio rerio (zebrafish): abcc4

Cross-references
- TC: 3.A.1.208.7

References
- Lee K et al. Isolation of MOAT-B, a widely expressed multidrug resistance-associated protein/canalicular multispecific organic anion transporter-related transporter. Cancer Res 58:2741-7 (1998) PMID:9661885
